Lypd3
Organism: Mus musculus
Protein name: Ly6/PLAUR domain-containing protein 3

Ligands in cell-cell communication lists:
- Agr2 (Anterior gradient protein 2 homolog): listed by ConnectomeDB2025; most lists have ligand and receptor the other way round; inferred from the human pair; PMID 32140067